SQSTM1 regulation of RIPK1/3
KEGG network element N01650, Homo sapiens
Type: Reference

Definition
SQSTM1 -> (RIPK1+RIPK3)

Steps
1) SQSTM1 activates (RIPK1+RIPK3).

Genes
- SQSTM1; sequestosome 1 (GeneID 8878)
- RIPK1; receptor interacting serine/threonine kinase 1 (GeneID 8737)
- RIPK3; receptor interacting serine/threonine kinase 3 (GeneID 11035)

Network maps
- Necroptosis (nt06527)

Pathways
- Necroptosis (hsa04217)

References
- Goodall ML et al. The Autophagy Machinery Controls Cell Death Switching between Apoptosis and Necroptosis. Dev Cell 37:337-49 (2016) PMID:27219062
